Removal of the Flap Intermediate from the C-strand

Organism: Homo sapiens
Source: Reactome R-HSA-174437; GO: telomere maintenance via semi-conservative replication (GO:0032201)

Two endonucleases, Dna2 and flap endonuclease 1 (FEN-1), are responsible for resolving the nascent flap structure (Tsurimoto and Stillman 1991). The Dna2 endonuclease/helicase in yeast is a monomer of approximately 172 kDa. Human FEN-1 is a single polypeptide of approximately 42 kDa. Replication Protein A regulates the switching of endonucleases during the removal of the displaced flap (Tsurimoto et al.1991).
Evidence (PubMed): 1671046

Parent pathway: Processive synthesis on the C-strand of the telomere

Steps in order:

1. RPA binds to the Flap on the C-strand
Reaction: Processive complex loaded on telomere:Okazaki fragment:Flap + RPA heterotrimer => Processive complex loaded on telomere:Okazaki fragment:Flap:RPA heterotrimer
Takes place in: nucleoplasm
The first step in the removal of the flap intermediate is the binding of Replication Protein A (RPA) to the long flap structure. RPA is a eukaryotic single-stranded DNA binding protein (Bae et al. 2001). Binding of RPA to the single strand DNA during telomeric strand displacement synthesis is necessary for the recruitment of DNA2. DNA2 is a helicase/endonuclease that resolves G quadruplexes (G4), which are DNA structures that commonly form in polyguanine-rich telomeric DNA sequences (Masuda-Sasa et al. 2008). DNA2 also removes the initiator RNA primers of Okazaki fragments (Bae et al. 2001).
Where:
  Processive complex loaded on telomere:Okazaki fragment:Flap = complex of Shelterin complex, Flap, PCNA homotrimer, polynucleotide, C-strand Okazaki fragment, DNA Polymerase delta tetramer
  Shelterin complex = complex of TINF2, ACD, TERF1 homodimer, POT1, 2 TERF2IP, TERF2 homodimer
  TERF1 homodimer = complex of 2 TERF1
  TERF2 homodimer = complex of 2 TERF2
  PCNA homotrimer = complex of 3 PCNA
  DNA Polymerase delta tetramer = complex of POLD2, POLD4, POLD3, POLD1
  RPA heterotrimer = complex of RPA2, RPA1, RPA3
  Processive complex loaded on telomere:Okazaki fragment:Flap:RPA heterotrimer = complex of Processive complex loaded on telomere:Okazaki fragment:Flap, RPA heterotrimer
Evidence (PubMed): 18593712, 11473323
Follows, from another pathway: Formation of the Flap Intermediate on the C-strand (in Processive synthesis on the C-strand of the telomere)
Followed by: step 2

2. Recruitment of DNA2 endonuclease to the C strand
Reaction: dna2 endonuclease + Processive complex loaded on telomere:Okazaki fragment:Flap:RPA heterotrimer => Processive complex loaded on telomere:Okazaki fragment:Flap:RPA heterotrimer:DNA2
Takes place in: nucleoplasm
After RPA binds the long flap, it recruits the DNA2 helicase/endonuclease which removes the initiator RNA primers of Okazaki fragments (Bae et al. 2001). DNA2 is also needed to resolve G quadruplexes (G4), DNA structures commonly formed by polyguanine-rich telomeric DNA sequences (Masuda-Sasa et al. 2008, Lin et al. 2013).
Where:
  Processive complex loaded on telomere:Okazaki fragment:Flap:RPA heterotrimer:DNA2 = complex of dna2 endonuclease, Processive complex loaded on telomere:Okazaki fragment:Flap:RPA heterotrimer
Evidence (PubMed): 18593712, 23604072, 11473323
Followed by: step 3

3. Removal of RNA primer and dissociation of RPA and Dna2 from the C-strand
Reaction: Processive complex loaded on telomere:Okazaki fragment:Flap:RPA heterotrimer:DNA2 => dna2 endonuclease + CMP + UMP + RPA heterotrimer + AMP + GMP + Processive complex loaded on telomere:Okazaki fragments:Remaining Flap
Takes place in: nucleoplasm
Catalyst: Processive complex loaded on telomere:Okazaki fragment:Flap:RPA heterotrimer:DNA2, 5'-flap endonuclease activity (active unit: dna2 endonuclease)
The DNA2 endonuclease removes the initiator RNA along with several downstream deoxyribonucleotides. The cleavage of the single-stranded RNA substrate results in the disassembly of RPA and DNA2. The current data for the role of the DNA2 endonuclease has been derived from studies of yeast (Budd et al. 2000, Bae et al. 2001) and Xenopus DNA2 (Liu et al. 2000, Liao et al. 2008). DNA2-mediated cleavage of G-quadruplexes (G4), DNA structures commonly formed by polyguanine-rich telomeric DNA sequences, is necessary for completion of telomeric DNA synthesis (Masuda-Sasa et al. 2008, Lin et al. 2013).
Where:
  CMP = cytidine 5'-monophosphate(2-)
  UMP = uridine 5'-monophosphate(2-)
  GMP = guanosine 5'-monophosphate(2-)
  Processive complex loaded on telomere:Okazaki fragments:Remaining Flap = complex of Shelterin complex, Remaining Flap, PCNA homotrimer, polynucleotide, C-strand Okazaki fragment, DNA Polymerase delta tetramer
Evidence (PubMed): 10636853, 18593712, 23604072, 18820296, 10748138, 11473323
Followed by: step 4

4. Removal of remaining Flap from the C-strand
Reaction: Processive complex loaded on telomere:Okazaki fragments:Remaining Flap => Processive complex loaded on telomere:nicked DNA from adjacent Okazaki fragments
Takes place in: nucleoplasm
Catalyst: FEN1, 5'-flap endonuclease activity
Activated by: WRN
The remaining flap, which is too short to support RPA binding, is then processed by FEN1. There is evidence that binding of RPA to the displaced end of the RNA-containing Okazaki fragment prevents FEN1 from accessing the substrate. FEN1 is a structure-specific endonuclease that cleaves near the base of the flap at a position one nucleotide into the annealed region. Biochemical studies have shown that the preferred substrate for FEN1 consists of a one-nucleotide 3'-tail on the upstream primer in addition to the 5'-flap of the downstream primer (Harrington and Lieber 1994, Harrington and Lieber 1995, Murante et al. 1996, Lieber 1997, Kaiser et al. 1999, Xu et al. 2000, Kao et al. 2002). The interaction of FEN1 with WRN, a RECQ family DNA helicase, is needed for successful flap cleavage during telomeric strand displacement synthesis (Saharia et al. 2010, Li et al. 2017).
Where:
  Processive complex loaded on telomere:nicked DNA from adjacent Okazaki fragments = complex of Shelterin complex, C-strand Okazaki fragment minus Flap, PCNA homotrimer, polynucleotide, DNA Polymerase delta tetramer
Evidence (PubMed): 9080773, 8824221, 11825897, 27849570, 10806216, 20551483, 7876218, 8131753, 10409700
Leads on, in another pathway, to: Joining of adjacent Okazaki fragments of the C-strand (in Processive synthesis on the C-strand of the telomere)

Members (17): ACD, DNA2, FEN1, PCNA, POLD1, POLD2, POLD3, POLD4, POT1, RPA1, RPA2, RPA3, TERF1, TERF2, TERF2IP, TINF2, WRN